Roles of gastric cancer stem cells (GCSCs) in the immune microenvironment
Gastric Cancer Stem Cells: Current Insights into the Immune Microenvironment and Therapeutic Targets. Lingfeng Fu, et al. Biomedicines. 2020 Jan;8(1):7. PMC7168269, Figure 1

The roles of gastric cancer stem cells (GCSCs) in the immune microenvironment. Stromal cells can support GCSC development through various kinds of interactions. Tumor-associated macrophages (TAMs) enhance the induction of VEGF and COX2/PGE2 in GCSCs through monocyte chemoattractant-1 (MCP-1) and milk-fat globule-epidermal growth factor-VIII (MFG-E8). Cancer-associated fibroblasts (CAFs) not only directly enhance the CSC capabilities of GCSCs by activating the Smad2 pathway (TGF-β inhibitors inhibit this process) but also attract macrophages that are converted into TAMs by CXCL12. GCSCs can inhibit T cell activity through the PD-L1/PD-1 interaction. Some theories suggest that GCSCs affect the balance of Treg and Th17 subsets, and GCSCs impair the function of dendritic cells (DCs). The solid line represents strong evidences supporting theory in GCSC; the dashed line represents possible evidences guide theory in GCSC.

Possible Homo sapiens genes, matched automatically to the figure's text: CXCL12, SMAD2, STAT3
